Glycine biosynthesis in Saccharolobus islandicus (strain L.S.2.15 / Lassen #1) (Sulfolobus islandicus)

Class: Amino-acid biosynthesis

Sub-pathway: glycine from L-serine
Step 1 of 1: Serine hydroxymethyltransferase, gene glyA (LS215_1691), UniProt C3MQN2, EC 2.1.2.-
  Cofactors: pyridoxal 5'-phosphate
  Location: Cytoplasm
  Function: Catalyzes the reversible interconversion of serine and glycine with a modified folate serving as the one-carbon carrier. Also exhibits a pteridine-independent aldolase activity toward beta-hydroxyamino acids, producing glycine and aldehydes, via a retro-aldol mechanism.
  Evidence for the pathway: by sequence model
